Masoprocol
Macaca mulatta, Comparative Toxicogenomics Database, MeSH D009637

Masoprocol results in decreased activity of protein:
- ALOX5 (PMID 2724698)
